Curated chemical-gene interactions, Comparative Toxicogenomics Database
Organism: Oryzias latipes

The compound results in increased expression of mRNA:
- COL1A1A, COL1A1B, COL4A1, CTNNB1, MMP13, MMP14A, MMP14B, MMP2, MYC, SMAD3A, SMAD3B, TGFB1, TGFBR2, TIMP2A, TIMP2B, TIMP3 (PMID 23197195)

The compound results in increased expression of protein:
- TGFB1 (PMID 23197195)

Compound: Dimethylnitrosamine (MeSH D004128)
